kahweol
Rattus norvegicus, Comparative Toxicogenomics Database, MeSH C053401

Interactions in context:
- [cafestol co-treated with kahweol] inhibits the reaction [ochratoxin A results in decreased expression of AKR7A3 protein] (PMID 17110534)
- [cafestol co-treated with kahweol] results in decreased expression of CYP2C11 (PMID 9744531)
- [cafestol co-treated with kahweol] results in decreased expression of CYP2C11 protein (PMID 11346484)
- [cafestol co-treated with kahweol] results in decreased expression of CYP3A2 (PMID 9744531)
- [cafestol co-treated with kahweol] results in decreased expression of CYP3A2 protein (PMID 11346484)
- [cafestol co-treated with kahweol] inhibits the reaction [ochratoxin A results in decreased expression of GCLC protein] (PMID 17110534)
- [cafestol co-treated with kahweol] inhibits the reaction [ochratoxin A results in decreased expression of GSTA5 protein] (PMID 17110534)
- [cafestol co-treated with kahweol] results in increased expression of GSTA5 (PMID 9744531)
- [cafestol co-treated with kahweol] results in increased expression of GSTA5 protein (PMID 11346484)
- [cafestol co-treated with kahweol] inhibits the reaction [ochratoxin A results in decreased expression of GSTP1 protein] (PMID 17110534)
- [cafestol co-treated with kahweol] inhibits the reaction [ochratoxin A results in decreased activity of NFE2L2 protein] (PMID 17110534)
- [cafestol co-treated with kahweol] inhibits the reaction [ochratoxin A results in decreased expression of NQO1 protein] (PMID 17110534)
